Pathway figure: The canonical and non-canonical pathways of NFKB activation
Paper: The Many Roles of Ubiquitin in NF-κB Signaling. Gilles Courtois, et al. Biomedicines. 2018 Jun;6(2):43. PMC6027159, F2
Text mining of the figure suggests these Homo sapiens genes: RELA, RELB, CHUK, IKBKG, IKBKB

Caption: The canonical and non-canonical pathways of NF-κB activation. On the left is presented the canonical pathway which involves phosphorylation of IκBs by IKK to induce their degradation. On the right is presented the non-canonical pathway which is dependent on NIK stabilization and IKK1 activation. In each case specific NF-κB dimers are induced that regulates different classes of genes participating in various biological processes. Steps that are controlled by ubiquitination processes are indicated by “Ub”. See text for details.
